Equation: L-glutamate + ATP = L-glutamyl 5-phosphate + ADP
Left side:
- L-glutamate [L-glutamate(1−)]: CHEBI:29985; formula C5H8NO4, charge -1; SMILES [NH3+][C@@H](CCC(=O)[O-])C(=O)[O-]
- ATP [ATP(4−)]: CHEBI:30616; formula C10H12N5O13P3, charge -4; SMILES Nc1ncnc2c1ncn2[C@@H]1O[C@H](COP(=O)([O-])OP(=O)([O-])OP(=O)([O-])[O-])[C@@H](O)[C@H]1O
Right side:
- L-glutamyl 5-phosphate [L-γ-glutamyl phosphate(2−)]: CHEBI:58274; formula C5H8NO7P, charge -2; SMILES [NH3+][C@@H](CCC(=O)OP(=O)([O-])[O-])C(=O)[O-]
- ADP [ADP(3−)]: CHEBI:456216; formula C10H12N5O10P2, charge -3; SMILES Nc1ncnc2c1ncn2[C@@H]1O[C@H](COP(=O)([O-])OP(=O)([O-])[O-])[C@@H](O)[C@H]1O
Reaction SMILES (left to right): [NH3+][C@@H](CCC(=O)[O-])C(=O)[O-].NC1=NC=NC2=C1N=CN2[C@@H]1O[C@H](COP(=O)([O-])OP(=O)([O-])OP(=O)([O-])[O-])[C@@H](O)[C@H]1O>>[NH3+][C@@H](CCC(=O)OP(=O)([O-])[O-])C(=O)[O-].NC1=NC=NC2=C1N=CN2[C@@H]1O[C@H](COP(=O)([O-])OP(=O)([O-])[O-])[C@@H](O)[C@H]1O
Status: approved, chemically balanced.

- Mycobacterium tuberculosis (strain CDC 1551 / Oshkosh): proB (P9WHU8; by sequence model)
- Mycobacterium ulcerans (strain Agy99): proB (A0PU14; by sequence model)
- Mycolicibacterium gilvum (strain PYR-GCK) (Mycobacterium gilvum (strain PYR-GCK)): proB (A4T2J5; by sequence model)
- Mycolicibacterium paratuberculosis (strain ATCC BAA-968 / K-10) (Mycobacterium paratuberculosis): proB (Q73XP6; by sequence model)
- Mycolicibacterium smegmatis (strain ATCC 700084 / mc(2)155) (Mycobacterium smegmatis): proB (A0R148; by sequence model)
- Mycolicibacterium vanbaalenii (strain DSM 7251 / JCM 13017 / BCRC 16820 / KCTC 9966 / NRRL B-24157 / PYR-1) (Mycobacterium vanbaalenii): proB (A1TC20; by sequence model)
- Myxococcus xanthus (strain DK1622): proB (Q1DCK9; by sequence model)
- Natronomonas pharaonis (strain ATCC 35678 / DSM 2160 / CIP 103997 / JCM 8858 / NBRC 14720 / NCIMB 2260 / Gabara) (Halobacterium pharaonis): proB (Q3IP73; by sequence model)
- Neisseria gonorrhoeae (strain NCCP11945): proB (B4RLE8; by sequence model)
- Neisseria meningitidis serogroup A / serotype 4A (strain DSM 15465 / Z2491): proB (Q9JUK7; by sequence model)
- Neisseria meningitidis serogroup B (strain ATCC BAA-335 / MC58): proB (Q9JZG2; by sequence model)
- Neisseria meningitidis serogroup C / serotype 2a (strain ATCC 700532 / DSM 15464 / FAM18): proB (A1KTV5; by sequence model)
- Nitratidesulfovibrio vulgaris (strain ATCC 29579 / DSM 644 / CCUG 34227 / NCIMB 8303 / VKM B-1760 / Hildenborough) (Desulfovibrio vulgaris): proB (Q72DJ9; by sequence model)
- Nitratidesulfovibrio vulgaris (strain DP4) (Desulfovibrio vulgaris): proB (A1VF55; by sequence model)
- Nitrobacter hamburgensis (strain DSM 10229 / NCIMB 13809 / X14): proB (Q1QQT9; by sequence model)
- Nitrobacter winogradskyi (strain ATCC 25391 / DSM 10237 / CIP 104748 / NCIMB 11846 / Nb-255): proB (Q3SVI1; by sequence model)
- Nitrosococcus oceani (strain ATCC 19707 / BCRC 17464 / JCM 30415 / NCIMB 11848 / C-107): proB (Q3J6R9; by sequence model)
- Nitrosomonas europaea (strain ATCC 19718 / CIP 103999 / KCTC 2705 / NBRC 14298): proB (Q820M4; by sequence model)
- Nitrosomonas eutropha (strain DSM 101675 / C91 / Nm57): proB (Q0AHG4; by sequence model)
- Nitrosospira multiformis (strain ATCC 25196 / NCIMB 11849 / C 71): proB (Q2Y7Y3; by sequence model)
- Nocardia farcinica (strain IFM 10152): proB (Q5Z040; by sequence model)
- Nostoc punctiforme (strain ATCC 29133 / PCC 73102): proB (B2J5U5; by sequence model)
- Nostoc sp. (strain PCC 7120 / SAG 25.82 / UTEX 2576): proB (Q8YSI2; by sequence model)
- Novosphingobium aromaticivorans (strain ATCC 700278 / DSM 12444 / CCUG 56034 / CIP 105152 / NBRC 16084 / F199): proB (Q2G982; by sequence model)
- Oceanobacillus iheyensis (strain DSM 14371 / CIP 107618 / JCM 11309 / KCTC 3954 / HTE831): proB (Q8CUQ5; by sequence model)
- Oenococcus oeni (strain ATCC BAA-331 / PSU-1): proB (Q04FB3; by sequence model)
- Oleidesulfovibrio alaskensis (strain ATCC BAA-1058 / DSM 17464 / G20) (Desulfovibrio alaskensis): proB (Q30XW1; by sequence model)
- Oryza sativa subsp. japonica (Rice): P5CS1 (O04226); P5CS2 (Q941T1)
- Paraburkholderia phymatum (strain DSM 17167 / CIP 108236 / LMG 21445 / STM815) (Burkholderia phymatum): proB (B2JHD6; by sequence model)
- Paraburkholderia phytofirmans (strain DSM 17436 / LMG 22146 / PsJN) (Burkholderia phytofirmans): proB (B2SYV1; by sequence model)
- Paraburkholderia xenovorans (strain LB400): proB (Q13U16; by sequence model)
- Paracidovorax citrulli (strain AAC00-1) (Acidovorax citrulli): proB (A1TTD2; by sequence model)
- Paracoccus denitrificans (strain Pd 1222): proB (A1B9C7; by sequence model)
- Paramagnetospirillum magneticum (strain ATCC 700264 / AMB-1) (Magnetospirillum magneticum): proB (Q2VZU1; by sequence model)
- Parasynechococcus marenigrum (strain WH8102): proB (Q7U842; by sequence model)
- Pasteurella multocida (strain Pm70): proB (Q9CJU5; by sequence model)
- Pectobacterium atrosepticum (strain SCRI 1043 / ATCC BAA-672) (Erwinia carotovora subsp. atroseptica): proB (Q6D1I3; by sequence model)
- Pectobacterium carotovorum subsp. carotovorum (strain PC1): proB (C6DCX5; by sequence model)
- Pelagibacter ubique (strain HTCC1062): proB (Q4FP45; by sequence model)
- Pelobacter propionicus (strain DSM 2379 / NBRC 103807 / OttBd1): proB (A1AT80; by sequence model)
- Phenylobacterium zucineum (strain HLK1): proB (B4RD63; by sequence model)
- Photobacterium profundum (strain SS9): proB (Q6LTX3; by sequence model)
- Photorhabdus laumondii subsp. laumondii (strain DSM 15139 / CIP 105565 / TT01) (Photorhabdus luminescens subsp. laumondii): proB (Q7N7B2; by sequence model)
- Picosynechococcus sp. (strain ATCC 27264 / PCC 7002 / PR-6) (Agmenellum quadruplicatum): proB (B1XPQ6; by sequence model)
- Polaromonas naphthalenivorans (strain CJ2): proB (A1VK89; by sequence model)
- Polaromonas sp. (strain JS666 / ATCC BAA-500): proB (Q12FA0; by sequence model)
- Pongo abelii (Sumatran orangutan) (Pongo pygmaeus abelii): ALDH18A1 (Q5R4M8; by similarity)
- Prochlorococcus marinus (strain AS9601): proB (A2BQS5; by sequence model)
- Prochlorococcus marinus (strain MIT 9211): proB (A9BAP2; by sequence model)
- Prochlorococcus marinus (strain MIT 9215): proB (A8G4G7; by sequence model)
- Prochlorococcus marinus (strain MIT 9301): proB (A3PCJ7; by sequence model)
- Prochlorococcus marinus (strain MIT 9312): proB (Q31B89; by sequence model)
- Prochlorococcus marinus (strain MIT 9313): proB (Q7V844; by sequence model)
- Prochlorococcus marinus (strain NATL2A): proB (Q46LE0; by sequence model)
- Prochlorococcus marinus (strain SARG / CCMP1375 / SS120): proB (Q7VC78; by sequence model)
- Prochlorococcus marinus subsp. pastoris (strain CCMP1986 / NIES-2087 / MED4): proB (Q7V1R7; by sequence model)
- Proteus mirabilis (strain HI4320): proB (B4EUV0; by sequence model)
- Pseudoalteromonas translucida (strain TAC 125): proB1 (Q3IEY8; by sequence model); proB2 (Q3IHK8; by sequence model)
- Pseudomonas aeruginosa (strain ATCC 15692 / DSM 22644 / CIP 104116 / JCM 14847 / LMG 12228 / 1C / PRS 101 / PAO1): proB (Q9HVL9; by sequence model)
- Pseudomonas aeruginosa (strain LESB58): proB (B7V0A8; by sequence model)
- Pseudomonas aeruginosa (strain UCBPP-PA14): proB (Q02GB2; by sequence model)
- Pseudomonas entomophila (strain DSM 28517 / CCUG 61470 / CECT 7985 / L48): proB (Q1IF12; by sequence model)
- Pseudomonas fluorescens (strain ATCC BAA-477 / NRRL B-23932 / Pf-5): proB (Q4K5T9; by sequence model)
- Pseudomonas fluorescens (strain Pf0-1): proB (Q3K6L0; by sequence model)
- Pseudomonas paraeruginosa (strain DSM 24068 / PA7) (Pseudomonas aeruginosa (strain PA7)): proB (A6VBV2; by sequence model)
- Pseudomonas putida (strain ATCC 47054 / DSM 6125 / CFBP 8728 / NCIMB 11950 / KT2440): proB (Q88Q07; by sequence model)
- Pseudomonas putida (strain ATCC 700007 / DSM 6899 / JCM 31910 / BCRC 17059 / LMG 24140 / F1): proB (A5VYC7; by sequence model)
- Pseudomonas putida (strain GB-1): proB (B0KMF7; by sequence model)
- Pseudomonas putida (strain W619): proB (B1JF56; by sequence model)
- Pseudomonas savastanoi pv. phaseolicola (strain 1448A / Race 6) (Pseudomonas syringae pv. phaseolicola (strain 1448A / Race 6)): proB (Q48NL1; by sequence model)
- Pseudomonas syringae pv. syringae (strain B728a): proB (Q4ZYK0; by sequence model)
- Pseudomonas syringae pv. tomato (strain ATCC BAA-871 / DC3000): proB (Q889F0; by sequence model)
- Psychrobacter arcticus (strain DSM 17307 / VKM B-2377 / 273-4): proB (Q4FRK7; by sequence model)
- Psychrobacter cryohalolentis (strain ATCC BAA-1226 / DSM 17306 / VKM B-2378 / K5): proB (Q1QA44; by sequence model)
- Ralstonia nicotianae (strain ATCC BAA-1114 / GMI1000) (Ralstonia solanacearum): proB (Q8XVL1; by sequence model)
- Ralstonia pickettii (strain 12J): proB (B2UCV2; by sequence model)
- Rhizobium etli (strain ATCC 51251 / DSM 11541 / JCM 21823 / NBRC 15573 / CFN 42): proB (Q2K2X5; by sequence model)
- Rhizobium etli (strain CIAT 652): proB (B3PRZ4; by sequence model)
- Rhizobium johnstonii (strain DSM 114642 / LMG 32736 / 3841) (Rhizobium leguminosarum bv. viciae): proB (Q1MA75; by sequence model)
- Rhizobium leguminosarum bv. trifolii (strain WSM2304): proB (B5ZUE4; by sequence model)
- Rhizobium meliloti (strain 1021) (Ensifer meliloti) (Sinorhizobium meliloti): proB1 (Q92LB3; by sequence model); proB2 (Q92LF7; by sequence model)
- Rhizobium rhizogenes (strain K84 / ATCC BAA-868) (Agrobacterium radiobacter): proB (B9JER2; by sequence model)
- Rhodococcus jostii (strain RHA1): proB (Q0SH52; by sequence model)
- Rhodococcus opacus (strain B4): proB (C1AVJ9; by sequence model)
- Rhodopirellula baltica (strain DSM 10527 / NCIMB 13988 / SH1): proB (Q7UJA8; by sequence model)
- Rhodopseudomonas palustris (strain ATCC BAA-98 / CGA009): proB (Q6NDE5; by sequence model)
- Rhodopseudomonas palustris (strain BisA53): proB (Q07U76; by sequence model)
- Rhodopseudomonas palustris (strain BisB18): proB (Q21D03; by sequence model)
- Rhodopseudomonas palustris (strain BisB5): proB (Q13DM7; by sequence model)
- Rhodopseudomonas palustris (strain HaA2): proB (Q2J3J7; by sequence model)
- Rhodopseudomonas palustris (strain TIE-1): proB (B3Q732; by sequence model)
- Rhodospirillum rubrum (strain ATCC 11170 / ATH 1.1.1 / DSM 467 / LMG 4362 / NCIMB 8255 / S1): proB (Q2RV05; by sequence model)
- Rippkaea orientalis (strain PCC 8801 / RF-1) (Cyanothece sp. (strain PCC 8801)): proB (B7JZW9; by sequence model)
- Roseobacter denitrificans (strain ATCC 33942 / OCh 114) (Erythrobacter sp. (strain OCh 114)) (Roseobacter denitrificans): proB (Q165Y7; by sequence model)
- Ruegeria pomeroyi (strain ATCC 700808 / DSM 15171 / DSS-3) (Silicibacter pomeroyi): proB (Q5LRY5; by sequence model)
- Ruegeria sp. (strain TM1040) (Silicibacter sp.): proB (Q1GHC9; by sequence model)
- Saccharomyces cerevisiae (strain ATCC 204508 / S288c) (Baker's yeast): PRO1 (P32264)
- Saccharophagus degradans (strain 2-40 / ATCC 43961 / DSM 17024): proB (Q21M06; by sequence model)
- Salinibacter ruber (strain DSM 13855 / M31): proB (Q2S355; by sequence model)
- Salinispora arenicola (strain CNS-205): proB (A8M065; by sequence model)
- Salmonella agona (strain SL483): proB (B5EWK5; by sequence model)
- Salmonella arizonae (strain ATCC BAA-731 / CDC346-86 / RSK2980): proB (A9MNR5; by sequence model)
- Salmonella choleraesuis (strain SC-B67): proB (Q57ST3; by sequence model)
- Salmonella dublin (strain CT_02021853): proB (B5FJX4; by sequence model)
- Salmonella enteritidis PT4 (strain P125109): proB (B5R4S5; by sequence model)
- Salmonella gallinarum (strain 287/91 / NCTC 13346): proB (B5R5R8; by sequence model)
- Salmonella heidelberg (strain SL476): proB (B4T7Q5; by sequence model)
- Salmonella newport (strain SL254): proB (B4SVW5; by sequence model)
- Salmonella paratyphi A (strain AKU_12601): proB (B5BDP8; by sequence model)
- Salmonella paratyphi A (strain ATCC 9150 / SARB42): proB (Q5PF68; by sequence model)
- Salmonella paratyphi B (strain ATCC BAA-1250 / SPB7): proB (A9MY03; by sequence model)
- Salmonella schwarzengrund (strain CVM19633): proB (B4TZ90; by sequence model)
- Salmonella typhi: proB (P65793; by sequence model)
- Salmonella typhimurium (strain LT2 / SGSC1412 / ATCC 700720): proB (P65792; by sequence model)
- Schizosaccharomyces pombe (strain 972 / ATCC 24843) (Fission yeast): SPAC17H9.13c (O13810)
- Serratia marcescens: proB (P17856; by sequence model)
- Serratia proteamaculans (strain 568): proB (A8GAD3; by sequence model)
- Shewanella amazonensis (strain ATCC BAA-1098 / SB2B): proB (A1S8L2; by sequence model)
- Shewanella halifaxensis (strain HAW-EB4): proB (B0TQC5; by sequence model)
- Shewanella oneidensis (strain ATCC 700550 / JCM 31522 / CIP 106686 / LMG 19005 / NCIMB 14063 / MR-1): proB (Q8EHU2; by sequence model)
- Shewanella pealeana (strain ATCC 700345 / ANG-SQ1): proB (A8H765; by sequence model)
- Shewanella sediminis (strain HAW-EB3): proB (A8FYU7; by sequence model)
- Shewanella woodyi (strain ATCC 51908 / MS32): proB (B1KD28; by sequence model)
- Shigella boydii serotype 18 (strain CDC 3083-94 / BS512): proB (B2U3T3; by sequence model)
- Shigella boydii serotype 4 (strain Sb227): proB (Q325P4; by sequence model)
- Shigella dysenteriae serotype 1 (strain Sd197): proB (Q32J26; by sequence model)
- Shigella flexneri: proB (Q7UDL2; by sequence model)
- Shigella flexneri serotype 5b (strain 8401): proB (Q0T7R5; by sequence model)
- Shigella sonnei (strain Ss046): proB (Q3Z595; by sequence model)
- Shouchella clausii (strain KSM-K16) (Alkalihalobacillus clausii): proB (Q5WH53; by sequence model)
- Sinorhizobium fredii (strain NBRC 101917 / NGR234): proB (C3M9Y0; by sequence model)
- Sinorhizobium medicae (strain WSM419) (Ensifer medicae): proB (A6UDV7; by sequence model)
- Sodalis glossinidius (strain morsitans): proB (Q2NVF0; by sequence model)
- Solanum lycopersicum (Tomato) (Lycopersicon esculentum): PRO2 (Q96480)
- Sphingopyxis alaskensis (strain DSM 13593 / LMG 18877 / RB2256) (Sphingomonas alaskensis): proB (Q1GQZ4; by sequence model)
- Streptococcus agalactiae serotype III (strain NEM316): proB (P65794; by sequence model)
- Streptococcus agalactiae serotype Ia (strain ATCC 27591 / A909 / CDC SS700): proB (Q3K396; by sequence model)
- Streptococcus agalactiae serotype V (strain ATCC BAA-611 / 2603 V/R): proB (P65795; by sequence model)
- Streptococcus equi subsp. equi (strain 4047): proB (C0M7B1; by sequence model)
- Streptococcus equi subsp. zooepidemicus (strain H70): proB (C0MGV5; by sequence model)
- Streptococcus equi subsp. zooepidemicus (strain MGCS10565): proB (B4U4K7; by sequence model)
- Streptococcus gordonii (strain Challis / ATCC 35105 / BCRC 15272 / CH1 / DL1 / V288): proB (A8AX76; by sequence model)
- Streptococcus mutans serotype c (strain ATCC 700610 / UA159): proB (Q8DVN0; by sequence model)
- Streptococcus pneumoniae (strain 70585): proB (C1C6R3; by sequence model)
- Streptococcus pneumoniae (strain ATCC 700669 / Spain 23F-1): proB (B8ZP34; by sequence model)
- Streptococcus pneumoniae (strain ATCC BAA-255 / R6): proB (Q8DQ61; by sequence model)
- Streptococcus pneumoniae (strain Hungary19A-6): proB (B1IB99; by sequence model)
- Streptococcus pneumoniae (strain JJA): proB (C1CDS8; by sequence model)
- Streptococcus pneumoniae (strain P1031): proB (C1CK17; by sequence model)
- Streptococcus pneumoniae (strain Taiwan19F-14): proB (C1CRW2; by sequence model)
- Streptococcus pneumoniae serotype 2 (strain D39 / NCTC 7466): proB (Q04KZ3; by sequence model)
- Streptococcus pneumoniae serotype 4 (strain ATCC BAA-334 / TIGR4): proB (Q97R95; by sequence model)
- Streptococcus pyogenes serotype M1: proB (Q99YJ7; by sequence model)
- Streptococcus pyogenes serotype M12 (strain MGAS2096): proB (Q1JAG2; by sequence model)
- Streptococcus pyogenes serotype M12 (strain MGAS9429): proB (Q1JKL3; by sequence model)
- Streptococcus pyogenes serotype M18 (strain MGAS8232): proB (Q8NZX8; by sequence model)
- Streptococcus pyogenes serotype M2 (strain MGAS10270): proB (Q1JFK5; by sequence model)
- Streptococcus pyogenes serotype M28 (strain MGAS6180): proB (Q48RY6; by sequence model)
- Streptococcus pyogenes serotype M3 (strain ATCC BAA-595 / MGAS315): proB (P0DD22; by sequence model)
- Streptococcus pyogenes serotype M3 (strain SSI-1): proB (P0DD23; by sequence model)
- Streptococcus pyogenes serotype M4 (strain MGAS10750): proB (Q1J5F5; by sequence model)
- Streptococcus pyogenes serotype M49 (strain NZ131): proB (B5XML6; by sequence model)
- Streptococcus pyogenes serotype M6 (strain ATCC BAA-946 / MGAS10394): proB (Q5XAK9; by sequence model)
- Streptococcus sanguinis (strain SK36): proB (A3CMT0; by sequence model)
- Streptococcus suis (strain 05ZYH33): proB (A4VTT4; by sequence model)
- Streptococcus suis (strain 98HAH33): proB (A4W027; by sequence model)
- Streptococcus thermophilus: proB (P96488; by sequence model)
- Streptococcus thermophilus (strain ATCC BAA-250 / LMG 18311): proB (Q5M2U0; by sequence model)
- Streptococcus thermophilus (strain ATCC BAA-491 / LMD-9): proB (Q03J02; by sequence model)
- Streptococcus thermophilus (strain CNRZ 1066): proB (Q5LY83; by sequence model)
- Streptococcus uberis (strain ATCC BAA-854 / 0140J): proB (B9DV80; by sequence model)
- Streptomyces avermitilis (strain ATCC 31267 / DSM 46492 / JCM 5070 / NBRC 14893 / NCIMB 12804 / NRRL 8165 / MA-4680): proB (Q82C83; by sequence model)
- Streptomyces coelicolor (strain ATCC BAA-471 / A3(2) / M145): proB (Q9RDJ9; by sequence model)
- Stutzerimonas stutzeri (strain A1501) (Pseudomonas stutzeri): proB (A4VI55; by sequence model)
- Sulfurovum sp. (strain NBC37-1): proB (A6QB69; by sequence model)
- Symbiobacterium thermophilum (strain DSM 24528 / JCM 14929 / IAM 14863 / T): proB (Q67LC1; by sequence model)
- Synechococcus elongatus (strain ATCC 33912 / PCC 7942 / FACHB-805) (Anacystis nidulans R2): proB (Q31L42; by sequence model)
- Synechococcus sp. (strain ATCC 27144 / PCC 6301 / SAUG 1402/1) (Anacystis nidulans): proB (Q5N0T0; by sequence model)
- Synechococcus sp. (strain CC9605): proB (Q3AIH2; by sequence model)
- Synechococcus sp. (strain CC9902): proB (Q3AYS3; by sequence model)
- Synechococcus sp. (strain JA-2-3B'a(2-13)) (Cyanobacteria bacterium Yellowstone B-Prime): proB (Q2JNZ0; by sequence model)
- Synechococcus sp. (strain JA-3-3Ab) (Cyanobacteria bacterium Yellowstone A-Prime): proB (Q2JSQ2; by sequence model)
- Synechocystis sp. (strain ATCC 27184 / PCC 6803 / Kazusa): proB (P73071; by sequence model)
- Syntrophotalea carbinolica (strain DSM 2380 / NBRC 103641 / GraBd1) (Pelobacter carbinolicus): proB (Q3A1D9; by sequence model)
- Syntrophus aciditrophicus (strain SB): proB (Q2LR78; by sequence model)
- Teredinibacter turnerae (strain ATCC 39867 / T7901): proB (C5BQB5; by sequence model)
- Thermoanaerobacter pseudethanolicus (strain ATCC 33223 / 39E) (Clostridium thermohydrosulfuricum): proB (B0K9C4; by sequence model)
- Thermoanaerobacter sp. (strain X514): proB (B0K0T1; by sequence model)
- Thermobifida fusca (strain YX): proB (Q47MV7; by sequence model)
- Thermosynechococcus vestitus (strain NIES-2133 / IAM M-273 / BP-1): proB (Q8DH42; by sequence model)
- Thermotoga maritima (strain ATCC 43589 / DSM 3109 / JCM 10099 / NBRC 100826 / MSB8): proB (Q9WYD0; by sequence model)
- Thermus thermophilus (strain ATCC 27634 / DSM 579 / HB8): proB (Q5SH03; by sequence model)
- Thermus thermophilus (strain ATCC BAA-163 / DSM 7039 / HB27): proB (Q60050; by sequence model)
- Thioalkalivibrio sulfidiphilus (strain HL-EbGR7): proB (B8GQQ4; by sequence model)
- Thiobacillus denitrificans (strain ATCC 25259 / T1): proB (Q3SJS7; by sequence model)
- Treponema pallidum (strain DSM 117211 / Nichols): proB (P74936; by sequence model)
- Treponema pallidum subsp. pallidum (strain SS14): proB (B2S2U8; by sequence model)
- Trichlorobacter lovleyi (strain ATCC BAA-1151 / DSM 17278 / SZ) (Geobacter lovleyi): proB (B3E610; by sequence model)
- Trichormus variabilis (strain ATCC 29413 / PCC 7937) (Anabaena variabilis): proB (Q3M6H4; by sequence model)
- Variovorax paradoxus (strain S110): proB (C5CXX2; by sequence model)
- Verminephrobacter eiseniae (strain EF01-2): proB (A1WPR4; by sequence model)
- Vibrio campbellii (strain ATCC BAA-1116): proB (A7MWT6; by sequence model)
- Vibrio cholerae serotype O1 (strain ATCC 39315 / El Tor Inaba N16961): proB (Q9KPT8; by sequence model)
- Vibrio parahaemolyticus serotype O3:K6 (strain RIMD 2210633): proB (Q87RV0; by sequence model)
- Vibrio vulnificus (strain CMCP6): proB (Q8DF93; by sequence model)
- Vibrio vulnificus (strain YJ016): proB (Q7MN59; by sequence model)
- Vigna aconitifolia (Moth bean) (Phaseolus aconitifolius): (P32296)
- Wolinella succinogenes (strain ATCC 29543 / DSM 1740 / CCUG 13145 / JCM 31913 / LMG 7466 / NCTC 11488 / FDC 602W) (Vibrio succinogenes): proB (Q7MA27; by sequence model)
- Xanthomonas campestris pv. campestris (strain 8004): proB (Q4UVI1; by sequence model)
- Xanthomonas campestris pv. campestris (strain ATCC 33913 / DSM 3586 / NCPPB 528 / LMG 568 / P 25): proB (Q8P8K2; by sequence model)
- Xanthomonas citri pv. citri (strain 306): proB (Q8PK34; by sequence model)
- Xanthomonas euvesicatoria pv. vesicatoria (strain 85-10) (Xanthomonas campestris pv. vesicatoria): proB (Q3BSJ0; by sequence model)
- Xanthomonas oryzae pv. oryzae (strain KACC10331 / KXO85): proB (Q5GZF1; by sequence model)
- Xanthomonas oryzae pv. oryzae (strain MAFF 311018): proB (Q2P2G0; by sequence model)
- Xylella fastidiosa (strain 9a5c): proB (Q9PEM4; by sequence model)
- Xylella fastidiosa (strain M12): proB (B0U207; by sequence model)
- Xylella fastidiosa (strain M23): proB (B2I7L1; by sequence model)
- Xylella fastidiosa (strain Temecula1 / ATCC 700964): proB (Q87EL0; by sequence model)
- Yersinia enterocolitica serotype O:8 / biotype 1B (strain NCTC 13174 / 8081): proB (A1JNX7; by sequence model)
- Yersinia pestis: proB (Q8ZC08; by sequence model)
- Yersinia pestis (strain Pestoides F): proB (A4TPK1; by sequence model)
- Yersinia pestis bv. Antiqua (strain Angola): proB (A9R2X1; by sequence model)
- Yersinia pestis bv. Antiqua (strain Antiqua): proB (Q1C4E6; by sequence model)
- Yersinia pestis bv. Antiqua (strain Nepal516): proB (Q1CLC7; by sequence model)
- Yersinia pseudotuberculosis serotype I (strain IP32953): proB (Q66DY9; by sequence model)
- Yersinia pseudotuberculosis serotype IB (strain PB1/+): proB (B2K6Q3; by sequence model)
- Yersinia pseudotuberculosis serotype O:1b (strain IP 31758): proB (A7FLI2; by sequence model)
- Yersinia pseudotuberculosis serotype O:3 (strain YPIII): proB (B1JIH3; by sequence model)
- Zymomonas mobilis subsp. mobilis (strain ATCC 31821 / ZM4 / CP4): proB (Q5NR24; by sequence model)

Literature: PMID:29777624, PMID:6319365

Enzyme classification: EC 2.7.2.11, glutamate 5-kinase
Gene Ontology function: GO:0004349 glutamate 5-kinase activity
Cross-references: EcoCyc GLUTKIN-RXN; MetaCyc GLUTKIN-RXN; KEGG R00239
Rhea entry RHEA:14877. (part 2 of 2)
